Pathway: sulfate assimilation
Organism: Homo sapiens (Human)

Class: Sulfur metabolism

Member: Bifunctional 3'-phosphoadenosine 5'-phosphosulfate synthase 1, gene PAPSS1, UniProt O43252, EC 2.7.7.4, 2.7.1.25
  sulfate + ATP + H(+) = adenosine 5'-phosphosulfate + diphosphate [RHEA:18133] PMID:14747722, PMID:9576487, PMID:9648242, PMID:9668121
  adenosine 5'-phosphosulfate + ATP = 3'-phosphoadenylyl sulfate + ADP + H(+) [RHEA:24152] PMID:14747722, PMID:17276460, PMID:17540769, PMID:9576487, PMID:9648242, PMID:9668121
  Regulation: Inhibited by chlorate (PubMed:9576487). The kinase activity is subject to inhibition by the substrate adenylyl sulfate (PubMed:17540769).
  Function: Bifunctional enzyme with both ATP sulfurylase and APS kinase activity, which mediates two steps in the sulfate activation pathway. The first step is the transfer of a sulfate group to ATP to yield adenosine 5'-phosphosulfate (APS), and the second step is the transfer of a phosphate group from ATP to APS yielding 3'-phosphoadenylylsulfate (PAPS: activated sulfate donor used by sulfotransferase). In mammals, PAPS is the sole source of sulfate; APS appears to be only an intermediate in the sulfate-activation pathway (PubMed:14747722, PubMed:9576487, PubMed:9648242, PubMed:9668121). Required for normal biosynthesis of sulfated L-selectin ligands in endothelial cells (PubMed:9576487).
  Evidence for the pathway: experimental (PMID:14747722, PMID:9576487, PMID:9648242, PMID:9668121)
Member: Bifunctional 3'-phosphoadenosine 5'-phosphosulfate synthase 2, gene PAPSS2, UniProt O95340, EC 2.7.7.4, 2.7.1.25
  sulfate + ATP + H(+) => adenosine 5'-phosphosulfate + diphosphate [RHEA:18133] PMID:11773860, PMID:19474428, PMID:23824674, PMID:25594860
  adenosine 5'-phosphosulfate + ATP => 3'-phosphoadenylyl sulfate + ADP + H(+) [RHEA:24152] PMID:11773860, PMID:19474428, PMID:23824674
  Function: Bifunctional enzyme with both ATP sulfurylase and APS kinase activity, which mediates two steps in the sulfate activation pathway. The first step is the transfer of a sulfate group to ATP to yield adenosine 5'-phosphosulfate (APS), and the second step is the transfer of a phosphate group from ATP to APS yielding 3'-phosphoadenylylsulfate/PAPS, the activated sulfate donor used by sulfotransferases (PubMed:11773860, PubMed:19474428, PubMed:23824674, PubMed:25594860). In mammals, PAPS is the sole source of sulfate while APS appears to only be an intermediate in the sulfate-activation pathway (PubMed:11773860, PubMed:19474428, PubMed:23824674, PubMed:25594860). Plays indirectly an important role in skeletogenesis during postnatal growth (PubMed:9771708).
  Evidence for the pathway: experimental (PMID:11773860, PMID:19474428, PMID:23824674, PMID:25594860)
